The Alpha-AminOxy Serine Ion Carrier (AAOS-IC) Family (TC 2.B.109)

Transporter Classification Database family. Class 2: Electrochemical Potential-driven Transporters; subclass 2.B: Nonribosomally synthesized porters.

The α-AminOxy Serine Ion Carrier (AAOS-IC) Family

Dan Yang and his co-workers developed small molecule-based ion transporters that eradicate cancer stem cells (Shen et al. 2020). α-Aminoxy serine derivatives 42a–d were designed to transport cations. Ion transport studies showed selective transport of K+ over Cl by 42b (see figure below). The aminoxy amide-NH is critical for cation binding as the activity is completely gone upon replacing –NH with –NMe 42c. The α-effect of the oxygen atom adjacent to serine –NH is also key as the transport activity decreases in 42d without oxygen. 42b (pKa of 7.1) is in its deprotonated state at physiological pH to facilitate K+ transport. The transport mechanism involves extracellular deprotonation of the aminoxy amide-NH at pH 8.0, leading to K+ binding and diffusion across the membrane. An intracellular pH of 6.8 leads to protonation of the compound and release of K+. Deprotonation of the –NH proton and the pH gradient play an important role in K+ transport (see the figure below). Concentration-dependent ion transport studies of 42b showed low EC50 values of 4.04 and 0.30 mol% for K+ and H+ ion transport, respectively.

(a) α-Aminoxy serine derivatives 42a–d. (b) Mechanism of K+ transport mediated by α-aminoxy serine derivative 42b at the applied pH gradient.